MNXR159751: NADPHX dehydratase

Reaction: (S)-NADPHX (MNXM1093420) + ADP (MNXM40333) = AMP (MNXM728294) + NADPH (MNXM738702) + phosphate (MNXM9)
Not balanced or not checked.

The same reaction in each source database:
- BiGG NADPHXD (NADPHX dehydratase): AMP C10H12N5O7P + H+ + Nicotinamide adenine dinucleotide phosphate - reduced + Phosphate = ADP C10H12N5O10P2 + (S)-NADPHX
